Gabrb3 mouse (cleft palate) 1
Organism: Mus musculus
Type: Gene Ontology causal activity model

Activities in causal order:
1. activity of Gabrb3 [mutant phenotype: PMID 16168624, PMID 16871063, PMID 17319964, PMID 17927825, PMID 17983671]
   is causally upstream of or within step 4 (response to xenobiotic stimulus) [mutant phenotype: PMID 16168624] (diazepam PMID:16168624); step 3 (response to anesthetic) [mutant phenotype: PMID 16871063, PMID 17319964, PMID 17927825] (Isoflurane PMID:17319964; enflurane PMID:16871063; etomidate PMID:17927825); reproductive behavior [mutant phenotype: PMID 17927825]; social behavior [mutant phenotype: PMID 17983671]; exploration behavior [mutant phenotype: PMID 17983671]; step 2 (cerebellum development) [mutant phenotype: PMID 17983671]
2. cerebellum development
   part of: brain development [PMID 17983671]
3. response to anesthetic
   part of: response to xenobiotic stimulus [PMID 16871063, PMID 17319964]
4. response to xenobiotic stimulus
5. activity of Gabrb3 [direct assay: PMID 12183328]
   is causally upstream of or within cellular response to zinc ion [direct assay: PMID 12183328]
6. activity of Gabrb3 [direct assay: PMID 12183328]
   occurs in: cell surface [PMID 12183328]
7. activity of Gabrb3 [mutant phenotype: PMID 9763493]
   is causally upstream of or within motor behavior [mutant phenotype: PMID 9763493] (poor motor skills on a repetitive task)
8. activity of Gabrb3 [mutant phenotype: PMID 9763493]
   is causally upstream of or within memory [mutant phenotype: PMID 9763493] (learning and memory deficit)
9. activity of Gabrb3 [mutant phenotype: PMID 9763493]
   is causally upstream of or within learning [mutant phenotype: PMID 9763493] (learning and memory deficit)
10. activity of Gabrb3 [mutant phenotype: PMID 9763493]
   is causally upstream of or within nervous system development [mutant phenotype: PMID 9763493] (electroencephalographic abnormalities, seizures, and behavior that parallel those seen in Angelman syndrome (AS))
11. activity of Gabrb3 [direct assay, mutant phenotype: PMID 12606284, PMID 7581464, PMID 8146195, PMID 8389469]
   is causally upstream of or within hard palate development [direct assay, mutant phenotype: PMID 12606284, PMID 7581464, PMID 8146195, PMID 8389469] (PMID:12606284 - Nonneuronal Expression of the GABA(A) beta3 Subunit Gene Is Required for Normal Palate Development in Mice)
12. activity of Gabrb3 [mutant phenotype: PMID 12419540]
   is causally upstream of or within circadian sleep/wake cycle, REM sleep [mutant phenotype: PMID 12419540] (role for GABAergic transmission in regulating REM sleep)
13. activity of Tbx1 [mutant phenotype: PMID 30121012]
   is causally upstream of or within hard palate development [mutant phenotype: PMID 30121012]
14. activity of Gabrb3 [mutant phenotype: PMID 16168624]
   is causally upstream of or within brain development [mutant phenotype: PMID 16168624]
15. monoatomic ion channel activity, enabled by Gabrb3 [direct assay: PMID 12183328]
Other statements:
- Gabrb3
- molecular_function
- motor behavior

Gene products: Gabrb3, Tbx1